A mathematical model

Component PRL
  values: PRL = 20 nanog ml, kD = 300 nanog ml, kO = 9 picog ml, rP = 300000 nanog ml hr, qP = 0.5 first order rate constant
  d(PRL)/dtime = rP * 1 / (kD + DA) * (OT / (kO + OT))^2 - qP * PRL
Component DA
  values: DA = 20000 nanog ml, vDbar = 10000 nanog ml hr, DA_infinity = 20000 nanog ml, qD = 0.2 first order rate constant
  d(DA)/dtime = qD * (DA_infinity - DA) - vD
  vD = {vDbar if time >= 2 and time <= 4; otherwise 0}
Component OT
  values: OT = 25 picog ml, kx = 50 picog ml, vObar = 500 picog ml hr, rO = 1100 picog ml hr, qO = 1 first order rate constant
  d(OT)/dtime = rO * x / (kx + x) - (qO * OT + vO)
  vO = {vObar if time >= 2 and time <= 4; otherwise 0}
Component x
  x = {51 if time >= 2 and time <= 4; 51 if time >= 16 and time <= 18; otherwise 1}

This is Rhythmic secretion of prolactin in rats: action of oxytocin coordinated by vasoactive intestinal polypeptide of suprachiasmatic nucleus origin (CellML model, repository ModelEngineering/ExplorerSB).

Publication: PMID 15033917

This model has been curated and is known to run in OpenCell and COR to produce the results (figure 6) described in the publication. The units have been checked and they are consistent.
ABSTRACT: Prolactin (PRL) is secreted from lactotrophs of the anterior pituitary gland of rats in a unique pattern in response to uterine cervical stimulation (CS) during mating. Surges of PRL secretion occur in response to relief from hypothalamic dopaminergic inhibition and stimulation by hypothalamic releasing neurohormones. In this study, we characterized the role of oxytocin (OT) in this system and the involvement of vasoactive intestinal polypeptide (VIP) from the suprachiasmatic nucleus (SCN) in controlling OT and PRL secretion of CS rats. The effect of OT on PRL secretion was demonstrated in cultured lactotrophs showing simultaneous enhanced secretion rate and increased intracellular Ca(2+). Neurosecretory OT cells of the hypothalamic paraventricular nucleus that express VIP receptors were identified by using immunocytochemical techniques in combination with the retrogradely transported neuronal tracer Fluoro-Gold (iv injected). OT measurements of serial blood samples obtained from ovariectomized (OVX) CS rats displayed a prominent increase at the time of the afternoon PRL peak. The injection of VIP antisense oligonucleotides into the SCN abolished the afternoon increase of OT and PRL in CS-OVX animals. These findings suggest that VIP from the SCN contributes to the regulation of OT and PRL secretion in CS rats. We propose that in CS rats the regulatory mechanism(s) for PRL secretion comprise coordinated action of neuroendocrine dopaminergic and OT cells, both governed by the daily rhythm of VIP-ergic output from the SCN. This hypothesis is illustrated with a mathematical model.
In the paper described here, Egli et al. present a mathematical model of the mechanisms regulating the rhythmic secretion of prolactin in rats (see figure below). In this model the SCN acts as a pacemaker, controlling the activity of the hypothalamic DA and OT neurons via its rhythmic VIP secretion. In turn, the activity of these DA and OT neurons combine to determine the PRL secretory pattern.
The original paper reference is cited below:
Rhythmic secretion of prolactin in rats: action of oxytocin coordinated by vasoactive intestinal polypeptide of suprachiasmatic nucleus origin, Marcel Egli, Richard Bertram, Michael T. Sellix, and Marc E. Freeman, 2004. Endocrinology , 145, 3386-3394. PubMed ID: 15033917
The authors highlight that the original code they wrote for this model can be downloaded here.